Drug: Remestemcel-L (USAN)
KEGG drug D09719
Also called: Prochymal (TN)

## Efficacy
  Anti-inflammatory, Immunomodulator, Tissue protectant

## Cross-references
  PubChem: 124490459
